L-lysine degradation I

Organism: Arabidopsis thaliana
Source: AraCyc PMN 17

Identifier: PWY0-461
Pathway class: L-lysine Degradation
References: PMID 10578049, 30498244

Summary:
Supporting evidence for this pathway in Arabidopsis thaliana col: This pathway is on the list of Accept-If-Predicted Pathways (AIPP) generated for the COMET project, which includes pathways that are present widely throughout the plant kingdom. The AIPP list contains pathways that are automatically accepted if they are predicted for any plant species database. However, AIPP pathways are not automatically imported into databases if they are not predicted by the Pathologic program. Summary from MetaCyc: Escherichia coli is able to achieve low growth on L-lysine as the sole source of nitrogen; however, unlike other bacteria, it is unable to utilize L-lysine as the sole source of carbon and energy. E. coli appears to utilize this lysine degradation pathway as an adaptation to stationary phase growth conditions [PMID 30498244]. The pathway was experimentally validated by tracing 13C- and 15N-labeled L-lysine in growth experiments [PMID 30498244].

Steps:
1. L-lysine + H+ => cadaverine + CO2 (EC 4.1.1.18; LYSDECARBOX-RXN)
   enzyme: lysine decarboxylase, encoded by AT5G06300, AT5G03270, AT5G26140, AT4G35190, AT5G11950, AT1G50575, AT3G53450, AT2G28305, AT2G37210, AT2G35990
   enzyme: lysine decarboxylase, encoded by SAMDC (AT3G02470.1). Note: Both α and β subunits of the complex are encoded by the same gene. The SAMDC gene encodes a precursor protein that is cleaved to form both subunits [PMID 10578049].
2. cadaverine + 2-oxoglutarate <=> 5-aminopentanal + L-glutamate (EC 2.6.1.82; RXN0-7317)
   no enzyme is linked to this step in the database
3. 5-aminopentanal + NAD+ + H2O => 5-aminopentanoate + NADH + 2 H+ (EC 1.2.1.19; RXN0-7318)
   no enzyme is linked to this step in the database
4. 5-aminopentanoate + 2-oxoglutarate <=> L-glutamate + glutarate semialdehyde (EC 2.6.1.48; VAGL-RXN)
   no enzyme is linked to this step in the database
5. glutarate semialdehyde + NADP+ + H2O => glutarate + NADPH + 2 H+ (EC 1.2.1.20; RXN-8182)
   no enzyme is linked to this step in the database
6. glutarate + 2-oxoglutarate + dioxygen => (S)-2-hydroxyglutarate + succinate + CO2 (EC 1.14.11.64; RXN0-7316)
   no enzyme is linked to this step in the database
7. (S)-2-hydroxyglutarate + an electron-transfer quinone => 2-oxoglutarate + an electron-transfer quinol (EC 1.1.5.13; RXN0-7319)
   no enzyme is linked to this step in the database

Genes (13): LOG7, LOG6, LOG9, LOG5, LOG8, AT1G50575, SAMDC, LOG4, LOG1, LOG3, LOG2, AT5G15950, AT3G17717
